A83543A, Spinosyn D biosynthetic gene cluster from Saccharopolyspora spinosa (MIBiG BGC0000148)

Organism: Saccharopolyspora spinosa (NCBI taxon 60894)
Biosynthetic class: PKS, Type I (ketide length 11)
Locus: AY007564.1
Annotation: completeness unknown, quality questionable.

Compounds
A83543A: also called Spinosyn A, Lepicidin A, A 83543A; C41H65NO10, 731.4608 Da; class Macrocyclic polyketide; SMILES CC[C@H]1CCC[C@@H]([C@H](C(=O)C2=C[C@H]3[C@@H]4C[C@@H](C[C@H]4C=C[C@H]3[C@@H]2CC(=O)O1)O[C@H]5[C@@H]([C@@H]([C@H]([C@@H](O5)C)OC)OC)OC)C)O[C@H]6CC[C@@H]([C@H](O6)C)NCC; bioactivity: insecticidal; structure evidence: NMR [doi:10.1016/s0040-4039(00)93474-9]; database ids npatlas:NPA012233
Spinosyn D: also called A 83543D, A83543D; C42H67NO10, 745.4765 Da; class Macrocyclic polyketide; SMILES CC[C@H]1CCC[C@@H]([C@H](C(=O)C2=C[C@H]3[C@@H]4C[C@@H](C[C@H]4C(=C[C@H]3[C@@H]2CC(=O)O1)C)O[C@H]5[C@@H]([C@@H]([C@H]([C@@H](O5)C)OC)OC)OC)C)O[C@H]6CC[C@@H]([C@H](O6)C)N(C)C; bioactivity: insecticidal; structure evidence: NMR [doi:10.1016/s0040-4039(00)93474-9]

Genes, in cluster order
AAG23282.1 (278 aa, - strand): probable lysR-type transcriptional regulator. predicted role: regulatory
AAG23281.1 (255 aa, + strand): probable keto acyl reductase. predicted role: biosynthetic, additional
spnS (AAG23280.1; 249 aa, - strand): probable N-dimethyltransferase. predicted role: biosynthetic, additional
spnR (AAG23279.1; 385 aa, - strand): probable aminotransferase. predicted role: biosynthetic, additional; domain order Aminotran_1_2
spnQ (AAG23278.1; 462 aa, - strand): probable NDP-hexose-3,4-dehydratase. predicted role: biosynthetic, additional; domain order Beta_elim_lyase
spnP (AAG23277.1; 455 aa, + strand): probable NDP-forosamyltransferase. predicted role: biosynthetic, additional; domains MGT
spnO (AAG23276.1; 486 aa, + strand): probable NDP-hexose-2,3-dehydratase
spnN (AAG23275.1; 332 aa, + strand): probable NDP-hexose-3-ketoreductase. predicted role: biosynthetic, additional
spnM (AAG23274.1; 320 aa, - strand): SpnM
spnL (AAG23273.1; 283 aa, - strand): methyltransferase-like protein. predicted role: biosynthetic, additional; domain order oMT
spnK (AAG23272.1; 397 aa, - strand): probable O-methyltransferase
spnJ (AAG23271.1; 539 aa, - strand): putative oxidoreductase. predicted role: biosynthetic, additional
spnI (AAG23270.1; 395 aa, + strand): probable O-methyltransferase
spnH (AAG23269.1; 250 aa, - strand): probable O-methyltransferase
spnG (AAG23268.1; 390 aa, - strand): probable NDP-rhamnosyltransferase. predicted role: biosynthetic, additional; domains MGT
spnF (AAG23267.1; 275 aa, + strand): methyltransferase-like protein. predicted role: biosynthetic, additional; domain order oMT
spnA (AAG23264.1; 2595 aa, + strand): polyketide synthase loading and extender module 1. predicted role: biosynthetic; domain order PKS_KS(Hybrid-KS) - PKS_AT - ACP - PKS_KS(Modular-KS) - PKS_AT - PKS_KR - PKS_PP - PKS_Docking_Cterm
spnB (AAG23265.1; 2152 aa, + strand): polyketide synthase extender module 2. predicted role: biosynthetic; domain order PKS_KS(Modular-KS) - PKS_AT - PKS_DH - PKS_ER - PKS_KR - ACP - PKS_Docking_Cterm
spnC (AAG23266.1; 3170 aa, + strand): polyketide synthase extender modules 3-4. predicted role: biosynthetic; domain order PKS_Docking_Nterm - PKS_KS(Modular-KS) - PKS_AT - PKS_KR - ACP - PKS_KS(Modular-KS) - PKS_AT - PKS_KR - PKS_PP - PKS_Docking_Cterm
spnD (AAG23263.1; 4928 aa, + strand): polyketide synthase extender modules 5-7. predicted role: biosynthetic; domain order PKS_Docking_Nterm - PKS_KS(Modular-KS) - PKS_AT - PKS_DH - PKS_KR - PKS_PP - PKS_KS(Modular-KS) - PKS_AT - PKS_KR - PKS_PP - PKS_KS(Modular-KS) - PKS_AT - PKS_KR - ACP - PKS_Docking_Cterm
spnE (AAG23262.1; 5588 aa, + strand): polyketide synthase extender modules 8-10. predicted role: biosynthetic; domain order PKS_Docking_Nterm - PKS_KS(Modular-KS) - PKS_AT - PKS_DH - PKS_KR - ACP - PKS_KS(Modular-KS) - PKS_AT - PKS_DH - PKS_KR - ACP - PKS_KS(Modular-KS) - PKS_AT - PKS_DH - PKS_KR - ACP - Thioesterase
AAG23284.1 (198 aa, + strand): unknown
AAG23283.1 (751 aa, - strand): probable exodeoxyribonuclease V

References: PMID 11358695, doi:10.1016/s0040-4039(00)93474-9